Reactions and enzymes of one metabolic pathway
1. L-cysteine + [L-cysteine desulfurase]-L-cysteine = L-alanine + [L-cysteine desulfurase]-S-sulfanyl-L-cysteine
   enzyme: no enzyme assigned
   note: natural substrates, protein
   ids: MetaCyc RXN0-308
2. uridine34 in tRNA + GTP + 5,10-methylenetetrahydrofolate + glycine + H2O + oxidized electron carrier = 5-carboxymethylaminomethyluridine34 in tRNA + GDP + phosphate + 7,8-dihydrofolate + H+ + reduced two electron carrier
   enzyme: no enzyme assigned
   note: The precise mechanism for this complex tRNA modification reaction has not been elucidated yet. The reaction is believd to proceed via an as-yet unidentified intermediate. It is possible that the required FAD cofactor is in fact a co-substrate of this reaction.; natural substrates, generic, nucleotide
   ids: MetaCyc RXN0-7068
3. [L-cysteine desulfurase]-S-sulfanyl-L-cysteine + [3-mercaptopyruvate sulfurtransferase]-L-cysteine = [L-cysteine desulfurase]-L-cysteine + [3-mercaptopyruvate sulfurtransferase]-S-sulfanyl-L-cysteine
   enzyme:  (EC 2.8.1)
   note: natural substrates, protein
   ids: MetaCyc RXN-18705
4. [3-mercaptopyruvate sulfurtransferase]-S-sulfanyl-L-cysteine + 5-carboxymethylaminomethyluridine34 in tRNA + ATP + reduced two electron carrier = 5-carboxymethylaminomethyl-2-thiouridine34 in tRNA + [3-mercaptopyruvate sulfurtransferase]-L-cysteine + AMP + diphosphate + oxidized electron carrier + H+
   enzyme:  (EC 2.8.1)
   note: natural substrates, generic, nucleotide, protein
   ids: MetaCyc RXN-18706
Gene names in square brackets are Swiss-Prot proteins with that EC number.

Pathway: tRNA-uridine 2-thiolation (yeast mitochondria) (MetaCyc pathway; reactions matched in BKMS-react)